Reaction: H(+) (MNXM1) [side 1] + ADP (MNXM40333) [side 1] + nitrate (MNXM732398) [side 1] + phosphate (MNXM9) [side 1] = ATP (MNXM3) [side 1] + nitrate (MNXM732398) [side 2] + H2O (WATER) [side 1]
Mass and charge balanced. Transport between compartments.

The same reaction in each source database:
- BiGG: ADP C10H12N5O10P2 [cytosol] + H+ [cytosol] + Nitrate [cytosol] + Phosphate [cytosol] = ATP C10H12N5O13P3 [cytosol] + H2O H2O [cytosol] + Nitrate [extracellular]
- BiGG: ADP C10H12N5O10P2 [cytosol] + H+ [cytosol] + Nitrate [cytosol] + Phosphate [cytosol] = ATP C10H12N5O13P3 [cytosol] + H2O H2O [cytosol] + Nitrate [periplasm]
- MetaCyc: nitrate [outside] + ATP [inside] + H2O [inside] => nitrate [inside] + ADP [inside] + phosphate [inside] + H+ [inside]
- ModelSEED: H2O [inside] + ATP [inside] + Nitrate [outside] = ADP [inside] + Phosphate [inside] + H+ [inside] + Nitrate [inside]
- VMH: Water [cytosol] + ATP [cytosol] + Nitrate [extracellular] => h [cytosol] + ADP [cytosol] + hydrogenphosphate [cytosol] + Nitrate [cytosol]
- VMH: Water [cytosol] + ATP [cytosol] + Nitrate [periplasm] => h [cytosol] + ADP [cytosol] + hydrogenphosphate [cytosol] + Nitrate [cytosol]

Names: Nitrate transport via ABC system (periplasm); nitrate-transporting ATPase; 3.6.3.26-RXN.ce; ATP phosphohydrolase (nitrate-importing); Nitrate-ABC transport; transport of no3- (primary active atp); ABC-type nitrate transporter
EC numbers: 3.6.3.26 (Transferred entry: 7.3.2.4); 7.3.2.4 (ABC-type nitrate transporter); 7.3.2.e
Source identifiers: BiGG NO3abc, BiGG NO3abcpp, MetaCyc 3.6.3.26-RXN, ModelSEED rxn05171, VMH NO3abc, VMH NO3abcpp
MetaNetX MNXR101991
